ROT2 (SGD:S000000433)
Organism: Saccharomyces cerevisiae S288C
Type: Gene Ontology causal activity model

Annotated activities:
- ROT2 has glucan 1,3-alpha-glucosidase activity [mutant phenotype: PMID 16373354]
- ROT2 acts in fungal-type cell wall beta-glucan biosynthetic process [genetic interaction: PMID 9430631]
- ROT2 acts in N-glycan processing [mutant phenotype: PMID 16373354]
Other statements:
- ROT2 (located in endoplasmic reticulum lumen) [direct assay: PMID 16373354]
- ROT2 (located in endoplasmic reticulum) [high throughput direct assay: PMID 26928762]
- ROT2 (located in mitochondrion) [high throughput direct assay: PMID 14576278]
- ROT2 (part of glucosidase II complex) [physical interaction: PMID 16373354]